Target: ATP6V0C
Organism: Homo sapiens
Identifier: P27449
Protein name: V-type proton ATPase 16 kDa proteolipid subunit c

Regulation collected from pathway and interaction resources:
1. ATP6AP1 (V-type proton ATPase subunit S1) acts on ATP6V0C [ACSN, HINT; PMID 11226259, 11274345, 12533515, 14704854, 14747478, 15265686, 15618519, 17127310, 17884187, 18000759, 18497258, 18851840, 18953287, 19020754, 19151919, 19565474, 19853559, 20006983, 20093472, 20215527, 21087212, 21380625, 21796133, 22017973, 7641885, 8655584, 33065002, 33961781, 35271311, 35672408, 35994636]
2. ATP6AP2 (Renin receptor) acts on ATP6V0C [ACSN, HINT; PMID 11226259, 11274345, 12533515, 14704854, 14747478, 15265686, 15618519, 17127310, 17884187, 18000759, 18497258, 18851840, 18953287, 19020754, 19151919, 19565474, 19853559, 20006983, 20093472, 20215527, 21087212, 21380625, 21796133, 22017973, 7641885, 8655584, 33065002, 33961781, 35271311, 35672408, 35994636]
3. MARK3 (MAP/microtubule affinity-regulating kinase 3) acts on ATP6V0C [HPRD, PhosphoPoint, SPIKE; PMID 16169070]
4. RNF182 (E3 ubiquitin-protein ligase RNF182) inhibits ATP6V0C [Lit-BM-17, SIGNOR; PMID 18298843]
5. STAT6 (Signal transducer and activator of transcription 6) regulates transcription of ATP6V0C [PAZAR; PMID 21828071]
6. Binding partners, no direction known: CERS2 [HINT, HPRD, IntAct, Lit-BM-17, SPIKE; PMID 11543633, 33961781, 21988832, 16189514]; EDA [InnateDB, IntAct; PMID 25416956, 31515488]; ERGIC3 [HINT, HuRI; PMID 36949045]; MSR1 [HuRI, InnateDB, IntAct; PMID 25416956, 32296183]; RETREG3 [HINT, HuRI, IntAct; PMID 33961781, 32296183]; SMIM3 [HuRI, InnateDB, IntAct; PMID 25416956, 32296183]

Intercellular roles and location: intracellular, receptor, transmembrane